A KEGG ortholog group

Pathways
Polycomb repressive complex (map03083)

Functional classification
KEGG Orthology (KO) > Brite Hierarchies > Protein families: genetic information processing > Transcription factors
KEGG Orthology (KO) > Brite Hierarchies > Protein families: genetic information processing > Chromosome and associated proteins
Transcription factors > Eukaryotic type > Helix-turn-helix > Fork head/winged helix other regulators
Chromosome and associated proteins > Eukaryotic type > Histone modification proteins > Polycomb repressive complex (PRC) and associated proteins > PR-DUB complex

Name of this ortholog: forkhead box protein K
KEGG ortholog K09404
Symbol: FOXK

Genes in model organisms
Homo sapiens (human): FOXK1, FOXK2
Mus musculus (house mouse): Foxk1, Foxk2
Drosophila melanogaster (fruit fly): FoxK
Rattus norvegicus (rat): Foxk2, Foxk1
Danio rerio (zebrafish): foxk1, foxk2b

References
Li C et al. Characterization and chromosomal mapping of the gene encoding the cellular DNA binding protein ILF. Genomics 13:665-71 (1992) PMID:1339390
Bassel-Duby R et al. Myocyte nuclear factor, a novel winged-helix transcription factor under both developmental and neural regulation in striated myocytes. Mol Cell Biol 14:4596-605 (1994) PMID:8007964
